Curated chemical-gene interactions, Comparative Toxicogenomics Database
Organism: Platichthys flesus

Interactions in context:
- [the compound co-treated with DDT] affects the activity of CAT protein (PMID 15642630)
- [Zinc co-treated with Copper co-treated with Lead co-treated with Chromium co-treated with the compound co-treated with DDT] affects the activity of CAT protein (PMID 15642630)
- [the compound co-treated with DDT] affects the activity of SOD1 protein (PMID 15642630)
- [Zinc co-treated with Copper co-treated with Lead co-treated with Chromium co-treated with the compound co-treated with DDT] affects the activity of SOD1 protein (PMID 15642630)
- [the compound co-treated with DDT] affects the activity of SOD2 protein (PMID 15642630)
- [Zinc co-treated with Copper co-treated with Lead co-treated with Chromium co-treated with the compound co-treated with DDT] affects the activity of SOD2 protein (PMID 15642630)

Compound: Polychlorinated Biphenyls (MeSH D011078)
